Curated chemical-gene interactions, Comparative Toxicogenomics Database
Organism: Mus musculus

The compound results in decreased expression of protein:
- Bcl2, Ccnd1, Cdk4, Cdkn1a (PMID 12734434)

The compound results in increased expression of mRNA:
- Btg2, Perp (PMID 21382384)

The compound results in increased localization of protein:
- Aifm1 (PMID 12734434)

The compound results in increased cleavage of protein:
- Bax (PMID 12734434)

The compound results in decreased expression of mRNA:
- Cbr3 (PMID 21382384)

The compound results in decreased phosphorylation of protein:
- Polr2a (PMID 24102143)

Interactions in context:
- E2F1 results in increased susceptibility to the compound (PMID 12533675)
- the compound inhibits the reaction [IFNB1 protein promotes the reaction [NELFA protein binds to IFIT1 promoter]] (PMID 23589332)
- the compound inhibits the reaction [IFNB1 protein promotes the reaction [SUPT5H protein binds to IFIT1 promoter]] (PMID 23589332)
- the compound inhibits the reaction [IFNB1 protein promotes the reaction [NELFA protein binds to ISG15 promoter]] (PMID 23589332)
- the compound inhibits the reaction [IFNB1 protein promotes the reaction [NELFA protein binds to MX1 promoter]] (PMID 23589332)
- the compound inhibits the reaction [IFNB1 protein promotes the reaction [POLR2A protein binds to ISG15 gene]] (PMID 23589332)
- the compound inhibits the reaction [IFNB1 protein promotes the reaction [POLR2A protein binds to ISG15 promoter]] (PMID 23589332)
- the compound inhibits the reaction [IFNB1 protein promotes the reaction [SUPT5H protein binds to ISG15 promoter]] (PMID 23589332)
- the compound inhibits the reaction [IFNB1 protein promotes the reaction [SUPT5H protein binds to MX1 promoter]] (PMID 23589332)
- the compound inhibits the reaction [IFNB1 protein results in increased expression of ISG15 mRNA] (PMID 23589332)
- the compound inhibits the reaction [Lipopolysaccharides results in increased expression of TNF protein] (PMID 21204955)

Effects on cell and tissue processes:
- [the compound co-treated with E2F1 mutant form] results in decreased apoptotic process, in Fibroblasts, NIH 3T3 Cells (PMID 12533675)
- the compound promotes the reaction [4-acetoxy-5-(1-(naphthyl))naphtho(2,3-b)pyrrolo(2,1-d)(1,4)oxazepine results in increased apoptotic process], in Bone Marrow, Cell Line (PMID 20206141)
- the compound promotes the reaction [(+)-JQ1 compound results in increased apoptotic process], in Bone and Bones, Tumor Cells, Cultured (PMID 25944566)
- the compound promotes the reaction [PBOX-6 results in increased apoptotic process], in Bone Marrow, Cell Line (PMID 20206141)
- the compound results in increased apoptotic process, in Fibroblasts, NIH 3T3 Cells (PMID 12533675)
- the compound results in increased apoptotic process, in Neuroglia, Cell Line, Tumor (PMID 12734434)
- the compound results in increased apoptotic process, in Bone and Bones, Tumor Cells, Cultured (PMID 25944566)
- [Docetaxel co-treated with the compound] results in increased apoptotic process, in Prostate, Cells (PMID 16921509)
- (+)-JQ1 compound promotes the reaction [the compound results in increased apoptotic process], in Bone and Bones, Tumor Cells, Cultured (PMID 25944566)
- MCL1 inhibits the reaction [the compound results in increased apoptotic process], in Fibroblasts, NIH 3T3 Cells (PMID 12533675)
- the compound results in decreased cell cycle, in Neuroglia, Cell Line, Tumor (PMID 12734434)
- the compound results in decreased cell population proliferation, in Neuroglia, Cell Line, Tumor (PMID 12734434)
- the compound results in decreased cell population proliferation, in Bone and Bones, Tumor Cells, Cultured (PMID 25944566)
- the compound analog results in decreased retinoic acid receptor signaling pathway, in Embryo, Mammalian, Mesoderm, Multipotent Stem Cells (PMID 31652400)
- the compound analog results in decreased smoothened signaling pathway, in 3T3 Cells (PMID 31652400)

Compound: alvocidib (MeSH C077990)
